UDP- N -acetyl-α-D-fucosamine biosynthesis (PWY-7333)

Organism: Pseudomonas aeruginosa PAO1
Source: PAMDB

Proteins
nucleotide sugar epimerase/dehydratase WbpM (wbpM, PA3141); probable NAD-dependent epimerase/dehydratase WbpK (wbpK, PA3146)

Metabolites
Hydrogen ion; Water; UDP-N-acetyl-α-D-fucosamine; UDP-N-acetyl-α-D-glucosamine; UDP-2-acetamido-2,6-dideoxy-α-D-xylo-hex4-ulose